Functional roles, each with the reactions it catalyses.

Urease alpha subunit (EC 3.5.1.5)
  rxn00101: H2O + 2 H+ + Urea => CO2 + 2 NH3
Cobalt-precorrin-2 C20-methyltransferase (EC 2.1.1.130)
  rxn02775: S-Adenosyl-L-methionine + Precorrin 2 <=> S-Adenosyl-homocysteine + H+ + Precorrin 3A
  rxn04046: S-Adenosyl-L-methionine + H+ + Cobalt-precorrin 2 <=> S-Adenosyl-homocysteine + Cobalt-precorrin 3
Uptake hydrogenase large subunit (EC 1.12.99.6)
  rxn10117: 2 H+ [inside] + H2 [inside] + 2-Demethylmenaquinone 8 [inside] => 2 H+ [outside] + 2-Demethylmenaquinol 8 [inside]
  rxn10118: 2 H+ [inside] + H2 [inside] + Ubiquinone-8 [inside] => 2 H+ [outside] + Ubiquinol-8 [inside]
  rxn10119: 2 H+ [inside] + H2 [inside] + Menaquinone 8 [inside] => 2 H+ [outside] + Menaquinol 8 [inside]
HoxN/HupN/NixA family nickel/cobalt transporter
  rxn05174: H2O [inside] + ATP [inside] + Ni2+ [outside] => ADP [inside] + Phosphate [inside] + H+ [inside] + Ni2+ [inside]

The SEED subsystem above is Transport of Nickel and Cobalt.
Class: Membrane Transport